MNXR143327: Phosphatidylserine syntase (Ecoli)

Reaction: 50 CMP + Phosphatidylserine (Ecoli) = CDPdiacylglycerol (E coli) + 50 L-serine
Not balanced or not checked.

The same reaction in each source database:
- BiGG PSSA_EC (Phosphatidylserine syntase (Ecoli)): CMP C9H12N3O8P + H+ + 0.02 Phosphatidylserine (Ecoli) = L-Serine + 0.02 CDPdiacylglycerol (E coli)
